Complex: D2 dopamine receptor
Species: Homo sapiens
Database: CORUM
Synonyms: DRD2 homodimer
Functions: G protein-coupled receptor signaling pathway; negative regulation of adenylate cyclase activity; G protein-coupled dopamine receptor signaling pathway
Disease: Increased D2 dopamine receptor homodimer formation has been associated with development of schizophrenia (PMID: 30987329).
Drugs: Aripiprazole is the first next-generation atypical antipsychotic with a mechanism of action that differs from currently marketed typical and atypical antipsychotics. Aripiprazole displays properties of an agonist and antagonist in animal models of dopaminergic hypoactivity and hyperactivity, respectively. The results, together with previous studies demonstrating partial agonist activity at serotonin 5-hydroxytryptamine (5-HT)1A receptors and antagonist activity at 5-HT2A receptors, support the identification of aripiprazole as a dopamine-serotonin system stabilizer (PMID: 12065741). Brexpiprazole is an oral atypical antipsychotic agent approved for the treatment of schizophrenia in the EU (in adult patients) and the USA, as well as in some other countries, including Japan. Like aripiprazole, it is a partial agonist at dopamine D2 and serotonin 5-HT1A receptors and an antagonist at serotonin 5-HT2A receptors (PMID: 30671869). Cariprazine is a dopamine D3 and D2 receptor partial agonist, with a preference for the D3 receptor. Cariprazine is also a partial agonist at the serotonin 5-HT1A receptor and acts as an antagonist at 5-HT2B and 5-HT2A receptors (PMID: 27440212). Aripiprazole lauroxil is a long-acting intramuscular injection that works as a combination of partial agonist activity at D2 and 5-HT1A receptors combined with antagonist activity at 5-HT2A receptors (PMID: 34287335). Blonanserin is an atypical antipsychotic agent with dopamine D(2)/serotonin 5-HT(2A) antagonistic properties (PMID: 22691713). Atypical or second-generation antipsychotics, such as Risperidone and Clozapine predominantly block dopaminergic D2 and serotonin receptor 2A (5-HT2A) neurotransmission (PMID: 38387714). Dopamine D2 receptors (D2R) are known to form transient homodimer complexes, of which the increased formation has already been associated with development of schizophrenia. Agonist addition has shown to prolong the D2R dimer lifetime and increase the level of dimer formation. D2R antagonists, such as clozapine, risperidone, and droperidol, and the D2R agonist quinpirole did not significantly modify dimer formation (PMID: 30987329). Antipsychotic drugs (APDs) used in the treatment of schizophrenia may be classified as typical or atypical APDs. Atypical APDs elicit fewer extrapyramidal symptoms (EPS) than typical APDs at clinically equivalent dosages. The atypical APDs also have other advantages, e.g. the ability to improve cognition and a greater antidepressant action. Most of the available atypical APDs (clozapine, quetiapine, risperidone, olanzapine, and ziprasidone), as well as some of those in development, e.g. iloperidone, ORG-5222, perospirone, and blonanserin, are more potent antagonists of serotonin (5-HT)2A receptors compared to their ability to antagonize dopamine (DA) D2 receptors (PMID: 12664192). Sertindole is an antipsychotic drug with high affinity for dopamine D2, alpha-1-adrenoceptors and serotonin 5-HT2A and 5-HT2c receptors. The 5-HT2c receptor component of sertindole may be clinically relevant as this receptor subtype is implicated in regulation of anxiety, cognition/memory and brain plasticity (PMID: 11594443). Spiperone is a widely used pharmacological tool that acts as a potent dopamine D2, serotonin 5-HT1A, and serotonin 5-HT2A antagonist. Although spiperone also binds at 5-HT2C receptors, it is one of the very few agents that display some (ca. 1000-fold) binding selectivity for 5-HT2A versus 5-HT2C receptors (PMID: 9836624). Asenapine is a new atypical antipsychotic medication with high affinity for dopamine D2 and 5HT2A receptors that has been approved by the FDA in adults for the acute treatment of schizophrenia in the USA. Asenapine acts as an dopamine D2, 5HT2A, HT2C, and 5HT7 antagonist (PMID: 20642375). Paliperidone extended-release tablet (paliperidone ER) is a centrally active dopamine D(2)- and serotonergic 5-HT(2A)-receptor antagonist that is registered for the treatment of schizophrenia (PMID: 19713555). Lurasidone has antagonistic effects on the dopamine D2, 5-hydroxytryptamine (5-HT)2A, and 5-HT7 receptors and a partial agonistic effect on the 5-HT1A receptor with low affinities for muscarinic M1, histamine H1, and a1 adrenergic receptors (PMID: 37789971). Paliperidone palmitate is the palmitate ester of paliperidone, the major metabolite of risperidone, and is formulated as a long-acting injection for intramuscular use. Its pharmacology is comparable to risperidone, having D2 and 5-HT(2A) receptor antagonist activity (PMID: 18973393). Lumateperone acts syn-ergistically through multiple systems (serotonergic, dopaminergic and glutamatergic), thus representing a unique approach for the therapeutic management of a range of neuropsychiatric disorders. It possesses a potent antagonistic activity at 5-hydroxytryptamine (serotonin) 2A (5-HT2A) receptors and also binds to dopamine (D1, D2) receptors with partial agonism at presynaptic D2 receptors and postsynaptic antagonism. Further, preclinical data demonstrated that lumateperone uniquely acts as an indirect modulator of glutamatergic phosphoprotein with D1-dependent augmentation of both NMDA and AMPA activity via the mammalian target of rapamycin (mTOR) pathway, mechanisms thought to predict potent and rapid antidepressant effects (PMID: 30596390). Amisulpride, a benzamide derivative, is an antipsychotic drug with a pharmacological profile distinct from that of classical neuroleptics such as haloperidol and from that of another benzamide, remoxipride. Amisulpride has presynaptic D2/D3 dopamine receptor antagonist activity and limbic selectivity. The pharmacological profile of amisulpride, characterized by a preferential blockade of effects involving presynaptic mechanisms and limbic structures, may explain the clinical efficacy of this drug against both negative and positive symptoms of schizophrenia and its low propensity to produce extrapyramidal side effects (PMID: 8996184). The D2/D3 agonist quinpirole, which induces receptor internalization in vitro, was administered at graded doses in non-human primates while imaging with simultaneous positron emission tomography (PET) and functional magnetic resonance imaging (fMRI). A pronounced temporal divergence between receptor occupancy and fMRI signal was observed: occupancy remained elevated while fMRI responded transiently. Analogous experiments with an D2/D3 antagonist (prochlorperazine) and a lower-affinity D2/D3 agonist (ropinirole) exhibited reduced temporal dissociation between occupancy and function, consistent with a mechanism of desensitization and internalization that depends upon drug efficacy and affinity (PMID: 26388148). Chronic treatment with dopamine (DA) receptor antagonists such as D2 antagonist haloperidol (Haldol) and other first-generation antipsychotics in schizophrenic patients is relatively unsuccessful at treating negative symptoms such as lack of energy, fatigue, and avolition. In fact, drugs such as haloperidol can induce negative symptoms in healthy volunteers, including avolition. In addition to physical symptoms of fatigue and amotivation in schizophrenic patients, clinical reports indicate that chronic exposure to antipsychotics is often associated with adverse side effects such as dystonia, extrapyramidal symptoms, and sedation. Treatment compliance issues are at the forefront of schizophrenia and other psychiatric disorders due to undesirable side effects, impaired cognition, and/or a general lack of insight, which may ultimately lead to severe negative consequences. For these reasons, it has become increasingly common for clinicians to prescribe long-acting injectable antipsychotics, including haloperidol decanoate, which is a depot formulation of the DA D2 antagonist (PMID: 37615683). Zuclopenthixol is a mixed D1/D2 dopamine receptor antagonist (PMID: 1822319). The dopamine receptor D2 antagonist trifluoperazine HCl inhibits growth and proliferation of glioblastoma (GBM) cells in a dose dependent manner. Trifluoperazine's inhibition of GBM cells is cell line dependent and correlates with variations in dopamine receptor expression profile. Thus components of the dopamine receptor signaling pathways are potential targets for pharmacological interventions of GBM growth (PMID: 29066348). The dopamine D2 receptor blocker thioridazine induces cell death in human uterine cervical carcinoma cell line SiHa (PMID: 25832589). sulpiride is a dopamine D2 receptor blocker (PMID: 33811308). Rotigotine is a nonergolinic dopamine D3/D2/D1 receptor agonist delivered via a transdermal system and has been evaluated for the treatment of idiopathic Parkinson's disease (PMID: 16268667). Fibromyalgia (FM) is a complex pathology described as persistent hyperalgesia including somatic and mood dysfunctions, depression and anxiety. Although the etiology of FM is still unknown, a significant decrease in biogenic amines is a common characteristic in its pathogenesis. The study investigated the role of dopamine D3/D2 receptor during the reserpine-induced pain in mice. Pramipexole (PPX) - a dopaminergic D3/D2 receptor agonist - inhibited mechanical allodynia and thermal sensitivity induced by reserpine. Reserpine administration induced significant downregulation of dopamine concentration in the central nervous system, and repeated treatment with PPX restored dopamine levels in the frontal cortex and spinal cord tissues. PPX treatment inhibited oxidants production such as DCFH (2',7'-dichlorodihydrofluorescein) and nitrite, also decreased oxidative damage (carbonyl), and upregulated the activity of superoxide dismutase in the spinal cord. Together, our findings demonstrated the ability of dopamine D3/D2 receptor-preferring agonist in reducing pain and mood dysfunction allied to FM in mice (PMID: 34269222). Piribedil acts as a non-ergot partial dopamine D2/D3-selective agonist, blocks alpha2-adrenoreceptors and has minimal effects on serotoninergic, cholinergic, and histaminergic receptors. Animal models support the efficacy of piribedil to improve parkinsonian motor symptoms with a lower propensity than levodopa to induce dyskinesia. In Parkinson disease (PD) patients, randomized double-blind studies show that piribedil (150-300 mg/day, three times daily) is superior to placebo in improving motor disability in early PD patients (PMID: 27344665). Pimozide is a conventional antipsychotic drug largely used in the therapy for schizophrenia and Tourette's syndrome. Pimozide is assumed to inhibit synaptic transmission at the CNS by acting as a dopaminergic D2 receptor antagonist (PMID: 36831024). Glioblastoma (GBM), a primary malignant brain tumor, has a poor prognosis, even with standard treatments such as radiotherapy and chemotherapy. This study explored the anticancer effects of the synergistic combination of perphenazine (PER), a dopamine receptor D2/3 (DRD2/3) antagonist, and temozolomide (TMZ), a standard treatment for GBM, in patient-derived human GBM tumorspheres (TSs). Synergistic combination of perphenazine and temozolomide suppresses patient-derived glioblastoma tumorspheres (PMID: 39392921). Pergolide is a potent, direct-acting dopamine D1/D2 agonist used in treating Parkinson's disease (PMID: 1832202). Neuroleptic drug molindone hydrochloride is a dopamine D2/D5 receptor antagonist and it is in late stage development for the treatment of impulsive aggression in children and adolescents who have attention deficient/hyperactivity disorder (ADHD) (PMID: 28142338). Neuroleptic-induced tardive dyskinesia (TD) continues to be a serious problem in the psychopharmacology of schizophrenia. Metoclopramide, a dopamine D2-receptor blocker commonly used in non-psychiatric medical patients, can also produce persistent TD (PMID: 8100643). Fluphenazine is a potent antipsychotic drug used to treat schizophrenia and other psychotic symptoms. Its clinical benefit is mainly mediated by the antagonism of dopamine D2 receptors (PMID: 17891479). flupentixol is a D1/D2 dopamine receptor antagonist (PMID: 38125760). Domperidone, a dopamine receptor D2 antagonist, induces apoptosis by inhibiting the ERK/STAT3-mediated pathway in human colon cancer HCT116 Cells (PMID: 38125760). Chlorpromazine (CPZ), a dopaminergic D2 receptor antagonist and schizophrenia therapy, was proposed to exert antiinflammatory effects in the central nervous system. The study show sthat CPZ lessens Kv1.3 channel activity and reduces proinflammatory cytokine production (PMID: 39435609). Cabergoline, a dopamine D2 receptor agonist, prevents neuronal cell death under oxidative stress via reducing excitotoxicity (PMID: 24914776). Bromocriptine is a sympatholytic, D2-dopamine receptor agonist for the treatment of type 2 diabetes (PMID: 21447659). Apomorphine (APO) is a potent D1 and D2 dopamine agonist (PMID: 26037961). The study analysed the effects of dopamine receptor agonists and antagonists on rat gastrointestinal transit (GIT) in an attempt to identify the mechanisms involved. Dopamine (DA), apomorphine, quinpirole, bromocriptine and fenoldopam were given by subcutaneous (s.c.), intrathecal (i.t.), intracisternal (i.c.) and/or intraperitoneal (i.p.) routes. In general, DA (200 micrograms, i.t.), apomorphine (3, 5 and 10 mg/kg, s.c.; or 10, 30 and 100 micrograms, i.t.), and bromocriptine (1, 5 and 10 mg/kg, s.c.) elicited decreases in gastrointestinal transit which were significantly antagonized by the D2 receptor antagonists domperidone or alizapride (both 5 mg/kg, s.c.), but remained unaffected by the D1 receptor antagonist SCH 23390 (5 mg/kg, s.c.) (PMID: 8103596).
Cell line: HEK-293 cells; CHO-K1 cells
Purification: fluorescent resonance energy transfer; western blot
Reference: PMID 17706924

Subunits (1):
- DRD2 (dopamine receptor D2): D(2) dopamine receptor; 2 copies
